LSP1P3 (Homo sapiens): relations recorded in Comparative Toxicogenomics Database

LSP1P3 is affected by N-Nitrosopyrrolidine [PMID 32234424]; valproic acid [PMID 29154799].